MNXR152156: ferroxamine reductase

Reaction: FMNH2 + 2 ferroxamine = FMN + 2 desferrioxamine B + 2 Fe(2+)
Not balanced or not checked.

The same reaction in each source database:
- ModelSEED rxn08512 (ferroxamine reductase; FEOXAMR2): 4 H+ + FMNH2 + 2 Ferroxamine = FMN + 2 Fe+2 + 2 ferroxamine minus Fe(3)
